9 reactions in ModelSEED biochemistry, ordered through shared intermediates.

1. D-Glucosamine1-phosphate <=> D-Glucosamine phosphate
  D-Glucosamine 1-phosphate 1,6-phosphomutase, rxn01485; EC 5.4.2.10; dG'0 -0.8 +/- 0.1 kcal/mol (openTECR)
2. L-Glutamine + beta-D-Fructose 6-phosphate <=> L-Glutamate + D-Glucosamine phosphate
  L-glutamine:D-fructose-6-phosphate isomerase (deaminating), rxn15064; EC 2.6.1.16; dG'0 -6.0 +/- 0.7 kcal/mol (eQuilibrator)
3. beta-D-Glucose 6-phosphate <=> D-fructose-6-phosphate
  beta-D-Glucose 6-phosphate ketol-isomerase, rxn02380; EC 5.3.1.9; dG'0 0.7 +/- 0.3 kcal/mol (openTECR)
4. Acetyl-CoA + D-Glucosamine1-phosphate <=> CoA + H+ + N-Acetyl-D-glucosamine1-phosphate
  Acetyl-CoA:D-glucosamine-1-phosphate N-acetyltransferase, rxn03638; EC 2.3.1.157
5. UTP + H+ + N-Acetyl-D-glucosamine1-phosphate <=> PPi + UDP-N-acetylglucosamine
  UTP:N-acetyl-alpha-D-glucosamine-1-phosphate uridylyltransferase, rxn00293; EC 2.7.7.23; dG'0 0.4 +/- 0.0 kcal/mol (openTECR)
6. UTP + H+ + N-Acetyl-alpha-D-glucosamine 1-phosphate <=> PPi + UDP-N-acetylglucosamine
  N-acetylglucosamine-1-phosphate uridyltransferase, rxn28025; EC 2.7.7.23; dG'0 0.4 +/- 0.0 kcal/mol (openTECR)
7. beta-D-Glucose 6-phosphate <=> beta-D-Fructose 6-phosphate
  glucose-6-phosphate isomerase, rxn20522; EC 5.3.1.9; dG'0 0.7 +/- 0.3 kcal/mol (openTECR)
8. D-glucose-6-phosphate <=> beta-D-Fructose 6-phosphate
  Glucose 6 Phosphate Isomerase, rxn33838; EC 5.3.1.9; dG'0 0.7 +/- 0.3 kcal/mol (openTECR)
9. Acetyl-CoA + D-Glucosamine1-phosphate <=> CoA + H+ + N-Acetyl-alpha-D-glucosamine 1-phosphate
  Acetyl-CoA:D-glucosamine-1-phosphate N-acetyltransferase, rxn33581; EC 2.3.1.157

The MetaCyc pathway above is UDP-N-acetyl-D-glucosamine biosynthesis I.
Classes: UDP-N-acetyl-D-glucosamine Biosynthesis; UDP-sugar Biosynthesis; Cell Wall Biosynthesis; Sugar Nucleotide Biosynthesis; Sugar Biosynthesis; Cell Structure Biosynthesis; Metabolic Clusters; Carbohydrate Biosynthesis
Contained in: O-antigen building blocks biosynthesis (E. coli); superpathway of UDP-N-acetylglucosamine-derived O-antigen building blocks biosynthesis; superpathway of mycolyl-arabinogalactan-peptidoglycan complex biosynthesis
Contains: D-sorbitol biosynthesis I